Possible Homo sapiens genes, matched automatically to the figure's text: CYP2R1, CYP3A4, CYP27B1, CYP24A1

Caption: The physiological pathway of vitamin D synthesis and activation. (A) Ultraviolet radiation promotes the conversion of 7-dehydrocholesterol to pre–vitamin D3, which isomerizes to vitamin D3 (also called cholecalciferol) in the skin, due to sun heat. Diet supplements directly provide Vitamin D3, also called ergocalciferol. In the liver, a 25-hydroxylation by CYP2R1 is carried out, thus leading to the formation of 25-hydroxyvitamin D3. In the kidney, CYP27B1 further hydroxylates 25-hydroxyvitamin D3 at the 1-α position, resulting in the formation of the active hormone 1α,25-dihydroxyvitamin D3. The active form of vitamin D then enters into the cell via diffusion or endocytic receptor for transcription. Inside the cell, vitamin D binds to both vitamin D receptors at the nucleus and cell membrane. In the nucleus, both active forms of vitamin D and its receptor form a regulatory complex that finally leads to the beginning of the transcription process. In the cell membrane, binding to vitamin D receptors lead to several intracellular signal transductions. (B) An alternative pathway has been described. In this case, 25-hydroxyvitamin D3 and 1α,25-dihydroxyvitamin D3 metabolites are hydroxylated by other two cytochromes: on the one hand, a dominant gain-of-function mutation in CYP3A4, mainly located in the liver, leads to acceleration in vitamin D inactivation; on the other hand, hydroxylation by CYP24A1, mainly located in the mitochondria, gives rise to the formation of an active metabolite, 24R,25(OH)2D3. This molecule has been described to bind to FAM57B2 in fractured bones. This leads to the production of lactosylceramide (LacCer), which is essential for the callus formation and fracture healing.
Paper: Psoriasis: From Pathogenesis to Pharmacological and Nano-Technological-Based Therapeutics. Robert Gironés Petit, et al. Int J Mol Sci. 2021 May;22(9):4983. PMC8125586, F3
Pathway figure: Psoriasis: From Pathogenesis to Pharmacological and Nano-Technological-Based Therapeutics
